mir19d (ZFIN:ZDB-MIRNAG-081208-24)
Organism: Danio rerio
Type: Gene Ontology causal activity model

Annotated activities:
- mir19d acts causally upstream of or within retinoic acid receptor signaling pathway (part of somitogenesis) [PMID 23975936]